MNXR206990: reaction in the MetaNetX namespace

Reaction: PMF [side 1] + Telmisartan Glucuronide [side 1] = PMF [side 2] + Telmisartan Glucuronide [side 2]
Mass and charge balanced. Transport between compartments.
Compounds:
- PMF (MNXM01; mnx:PMF), H, charge 1, SMILES [H+]
- Telmisartan Glucuronide (MNXM1560774; vmhM:tlms_glc), C39H37N4O8, charge -1, SMILES CCCC1=NC2=C(C=C(C3=NC4=CC=CC=C4N3C)C=C2C)N1CC1=CC=C(C2=CC=CC=C2C(=O)O[C@H]2OC(C(=O)[O-])[C@H](O)[C@@H](O)[C@@H]2O)C=C1

The same reaction in each source database:
- VMH TLMS_GLCt2: h [extracellular] + Telmisartan Glucuronide [extracellular] => h [cytosol] + Telmisartan Glucuronide [cytosol]
- VMH TLMS_GLCt2pp: h [periplasm] + Telmisartan Glucuronide [periplasm] => h [cytosol] + Telmisartan Glucuronide [cytosol]
